Psca (MGI:MGI:1919623)
GO-CAM causal activity model. Organism: Mus musculus.

Other statements:
- Psca (located in membrane) [author statement supported by traceable reference: PMID 11238029]